MNXR194835: reaction in the MetaNetX namespace

Reaction: butanal (MNXM1017) + NADP(+) (MNXM5) = (2E)-but-2-enal (MNXM1364431) + H(+) (MNXM1) + NADPH (MNXM738702)
Mass and charge balanced.
Compounds:
- butanal (MNXM1017; chebi:15743), C4H8O, charge 0, SMILES CCCC=O
- NADP(+) (MNXM5; chebi:58349), C21H25N7O17P3, charge -3, SMILES NC(=O)C1=CC=C[N+]([C@@H]2O[C@H](COP(=O)([O-])OP(=O)([O-])OC[C@H]3O[C@@H](N4C=NC5=C4N=CN=C5N)[C@H](OP(=O)([O-])[O-])[C@@H]3O)[C@@H](O)[C@H]2O)=C1
- (2E)-but-2-enal (MNXM1364431; chebi:41607), C4H6O, charge 0, SMILES C/C=C/C=O
- H(+) (MNXM1; mnx:PROTON), H, charge 1, SMILES [H+]
- NADPH (MNXM738702; chebi:57783), C21H26N7O17P3, charge -4, SMILES NC(=O)C1=CN([C@@H]2O[C@H](COP(=O)([O-])OP(=O)([O-])OC[C@H]3O[C@@H](N4C=NC5=C4N=CN=C5N)[C@H](OP(=O)([O-])[O-])[C@@H]3O)[C@@H](O)[C@H]2O)C=CC1
EC numbers: 1.3.1

The same reaction in each source database:
- SABIO-RK 15378: H+ + NADPH + Crotonaldehyde = NADP+ + Butanal
